Deposition of Energy leads to Altered, Nitric Oxide Levels
Key event relationship 2779, AOP-Wiki
Upstream event: Deposition of Energy
Downstream event: Altered, Nitric Oxide Levels

Taxa (evidence): human (low), mouse (high), rat (moderate)
Life stages: Adult (moderate), Juvenile (moderate)
Sex: Male (moderate), Female (low), Unspecific (low)

Part of:
- Deposition of energy leads to abnormal vascular remodeling (AOP 470)

Description:
Deposition of energy from irradiation can affect nitric oxide (NO), a diffusible signaling molecule responsible for vasodilation (Dong et al., 2020; Mitchell et al., 2019; Soloviev & Kizub, 2019; Wang, Boerma & Zhou, 2016). NO activity is regulated by nitric oxide synthase (NOS) enzymes, which can be affected by NOS protein concentrations and cofactors tetrahydobiopterin (BH4), nicotinamide adenine dinucleotide phosphate (NADPH) and Ca2+ (Luiking, Engelen & Deutz, 2010). The deposition of energy can alter certain pathways involving NO and therefore indirectly alter NO levels. The phosphatidylinositol 3-kinase (PI3K)/Akt pathway, the RhoA/Rho kinase (ROCK) pathway, the renin-angiotensin-aldosterone system (RAAS), and the acidic sphingomyelinase/ceramide pathway can influence NO levels (Hemmings & Restuccia 2012; Millatt, Abdel-Rahman & Siragy, 1999; Nagane et al., 2021; Soloviev & Kizub, 2019; Yao et al., 2010).
Deposition of energy can alter NO levels through radiolysis and the direct formation of reactive oxygen species (ROS) (Azzam, Jay-Gerin & Pain, 2013). An increase in ROS and reactive nitrogen species (RNS) can influence NO levels; however, the involvement of RNS in NO production has not been strongly demonstrated in literature (Nagane et al., 2021). ROS acts as a modulator for the relationship between energy deposition leading to altered NO levels. Following ionizing radiation (IR) exposure, there are various enzymes and immune cells involved with indirectly increasing ROS, thereby influencing NO levels (Powers & Jackson, 2008; Soloviev & Kizub, 2019; Vargas-Mendoza et al., 2021).

Evidence collection:
The strategy for collating the evidence on radiation stressors to support the relationship is described in Kozbenko et al 2022. Briefly, a scoping review methodology was used to prioritize studies based on a population, exposure, outcome, endpoint statement.

Weight of evidence:
Overall weight of evidence: High

Biological plausibility:
The biological plausibility surrounding the connection between deposition of energy and altered NO levels is well-supported by reviews in the literature and mechanistic understanding. NO is a diffusible molecule produced by endothelial cells (Soloviev & Kizub, 2019; Wang, Boerma & Zhou, 2016). The enzyme NOS produces NO and can be used as a proxy to measure NO levels. eNOS and iNOS are common endpoints for assessing NO levels. Changes in eNOS phosphorylation (p-eNOS) can also indicate NO levels, with phosphorylation at serine 1177 increasing eNOS activity and phosphorylation at threonine 495 decreasing eNOS activity (Nagane et al., 2021). The deposition of energy from IR can indirectly lead to changes in NO levels through various pathways (Nagane et al., 2021; Soloviev & Kizub, 2019).
NO levels can be altered by deposition of energy through ROS. ROS can be produced directly through the radiolysis of water or indirectly through the mitochondrial electron transport chain (ETC) and various enzymes and immune cells (Azzam, Jay-Gerin & Pain, 2013; Powers & Jackson, 2008; Soloviev & Kizub, 2019; Vargas-Mendoza et al., 2021). NO bioavailability is reduced through the molecule’s reaction with ROS that produces peroxynitrite, or oxidation of the NOS cofactor BH4. This uncouples NOS causing it to produce ROS instead of NO, further driving down NO bioavailability (Forrester et al., 2019; Soloviev & Kizub, 2019). NO can also increase as a result of deposition of energy through activation of iNOS during oxidative stress (Nathan & Xie, 1994). However, this additional NO reacts with ROS to form peroxynitrite (Nagane et al., 2021; Soloviev & Kizub, 2019). The reaction of ROS with NO produces the RNS peroxynitrite, which can also further oxidize BH4 and uncouple NOS, resulting in further NO reduction (Soloviev & Kizub, 2019).
Deposition of energy can also alter NO levels by activating signaling pathways involved in NO regulation. Under normal conditions, the PI3K/Akt pathway can activate NOS through phosphorylation (Hemmings & Restuccia 2012; Nagane et al., 2021). The RhoA/ROCK pathway prevents both the expression and phosphorylation of NOS (Yao et al., 2010). Furthermore, the RAAS pathway can increase the production of ROS through NADPH oxidase (NOX), which causes decreased NO (Nguyen Dinh Cat et al., 2013). Additionally, the RAAS pathway can activate NOS as a countermeasure for vasoconstriction (Millatt, Abdel-Rahman & Siragy, 1999). Lastly, the acidic sphingomyelinase/ceramide pathway can also activate NOX, resulting in lower NO levels (Soloviev & Kizub, 2019). Deposition of energy from IR can change these pathways through oxidative stress and changes in protein expression, which results in altered NO levels (Schmidt-Ullrich et al., 2000).

Empirical evidence:
The empirical evidence supporting this KER was collected from research using both in vivo and in vitro models. The use of X-rays and gamma rays as stressors with doses ranging from 0.05 Gy to 60 Gy demonstrates the relationship between deposition of energy and altered NO levels. The dose, dose rate, and radiation type will all influence the level of energy deposition and therefore of NO production, but insufficient evidence exists to quantify the relationship between these factors and NO production. Human coronary artery endothelial cells (HCAECs) (Azimzadeh et al. 2017), human aortic endothelial cells (HAoECs) (Azimzadeh et al., 2021), human umbilical vein endothelial cells (HUVECs) (Hong et al. 2013; Sakata et al., 2015; Sonveaux et al., 2003), bovine aortic endothelial cells (BAECs) (Hirakawa et al., 2002; Sonveaux et al., 2003), tumor models (Sonveaux et al., 2003), cardiac microvascular endothelial cells and serum (Azimzadeh et al. 2015), as well as in vivo rat pulmonary arterioles (Fuji et al., 2016), Wistar albino rat heart tissue and serum (Abdel-Mageid & Shedid, 2019), B6J mice aortic endothelium (Hamada et al., 2020; Hamada et al., 2021), WAG/RijCmcr rat heart tissue (Baker et al., 2009), and serum from the abdominal inferior vena cava (Ohta et al., 2007) were the models used in these studies. Both direct NO measures, such as ELISA assay, and indirect NO measures, such as eNOS, iNOS, citrulline (NOS product) and NOx (nitrite and nitrate, NO metabolites) levels and activity, were used to determine changes in NO levels following energy deposition.
Dose Concordance
Evidence shows concordant changes in NO levels and deposition of energy. The study by Dias et al. (2018) showed varying changes to eNOS after chronic gamma irradiation, with a general trend of decreasing eNOS expression with increasing energy deposition (i.e., at 0.5, 1, and 2 Gy). Similarly, HUVECs exposed to gamma irradiation showed slightly lower eNOS levels at 12.5 Gy than at 10 Gy (Sadhukhan et al., 2020). X-ray irradiation of mouse cardiac microvascular endothelial cells showed 0.6 and 0.2-fold decreases in p-eNOS at 8 and 16 Gy, respectively (Azimzadeh et al., 2015). X-ray irradiation of mouse blood serum showed NO decreased 0.3-fold and 0.2-fold following 8 Gy and 16 Gy X-ray irradiation, respectively (Azimzadeh et al., 2015).
In contrast, BAECs and HUVECs irradiated with X-rays showed a trend of increasing eNOS expression and activation from 2 to 20 Gy (Sonveaux et al., 2003). Using similar doses of X-rays also showed that NOx increased dose-dependently from 1 to 20 Gy and reached a maximum increase of 10-fold (Sakata et al., 2015). Other high X-ray doses from 19.6 to 31.5 Gy on mice showed about a 2-fold increase in serum nitrate concentration, which had a general increasing trend at larger doses (Ohta et al., 2017). In BAECs, eNOS expression did not significantly change from 1 to 60 Gy of X-rays, while iNOS expression increased to 6% of GAPDH expression after 1 Gy, 26% after 2 Gy and remained around 40% of GAPDH expression from 10 to 60 Gy (Hirakawa et al., 2002).
Many studies do not examine this relationship at multiple doses. After 0.5 Gy X-ray irradiation of HCAECs, p-eNOS and NO were both decreased (Azimzadeh et al., 2017). HUVECs irradiated with 4 Gy X-rays showed increases in iNOS and nitrotyrosine (peroxynitrite biomarker) levels (Hong et al., 2013). eNOS levels decreased in mouse aortic endothelial cells when exposed to 5 Gy gamma and X-ray irradiation at various acute and chronic regimens (Hamada et al., 2020; Hamada et al., 2021; Hamada et al., 2021). Rat cardiac and serum NOx increased as a response to 8 Gy gamma irradiation (Abdel-Mageid & Shedid, 2019). Total body irradiation (TBI) of rats with 10 Gy X-rays resulted in a decrease in eNOS, iNOS and NOx levels (Baker et al., 2009). Both cardiac eNOS and serum NO decreased to 73% and 63%, respectively, following 16 Gy X-ray irradiation (Azimzadeh et al., 2021).
Time Concordance
There is evidence that a change in NO levels occurs after energy deposition (i.e., irradiation) occurred. HUVECs irradiated with 4 Gy X-rays displayed an increase in nitrotyrosine (peroxynitrite biomarker) at 6 hours post-irradiation (Hong et al., 2013). They also showed increased iNOS after 1.5, 3, and 6 hours (Hong et al., 2013). Following a 26 Gy X-ray irradiation of mice, serum nitrate concentration showed a maximum increase after 3h, followed by a return to pre-irradiation levels at 12 h and 24 h post-irradiation (Ohta et al., 2007). As well, in HUVECs, 10 and 12 Gy gamma rays led to decreased eNOS levels after 4 and 24 h (Sadhukhan et al., 2020). BAECs and HUVECs irradiated with 6 Gy X-rays did not exhibit significant changes in eNOS 1-6 h post-irradiation, but eNOS increased after 12, 24, and 48 hours (Sonveaux et al., 2003)
HUVECs irradiated with 10 Gy X-rays also had no change in eNOS levels over 72 h, while p-eNOS (Ser1177) increased consistently over 72 h, p-eNOS (Thr495) decreased after 6 h and returned to initial levels after 72 h, iNOS did not change other than a non-significant increased after 24 h, citrulline increased after 6 h and remained the same for 72 h and NOx increased over 72 h (Sakata et al., 2015). After 2 Gy X-ray irradiation of BAECs, eNOS expression did not significantly change from 0-120 h, iNOS expression increased to a maximum 6 h post-irradiation and NO increased to a maximum 12 h (Hirakawa et al., 2002).
Following 0.5 Gy X-ray irradiation of HCAECs, NO was not significantly lower after 1 day, while the 7 and 14 day time-points showed significant decreases (Azimzadeh et al., 2017). In human aortic endothelial cells, acute gamma radiation consistently showed decreased eNOS at each time-point up to 16 days after irradiation, while chronic irradiation decreased eNOS levels 1 and 4 days post-irradiation (Dias et al., 2018).
Finally, eNOS expression was lower 1, 3, and 6 months post-irradiation of mice aortic endothelial cells with 5 Gy gamma rays (Hamada et al., 2020).
Essentiality
Altered NO levels can occur due to a deposition of energy in the form of ionizing radiation. Since deposited energy initiates events immediately, the removal of deposited energy also supports the essentiality of the key event. Studies that do not deposit energy are observed to have no downstream effects. Deposition of energy cannot be blocked by chemicals, but radiation could be shielded. Currently, no studies show the effect of shielding on this relationship.

Uncertainties and inconsistencies:
- Due to the high reactivity of NO, it can be difficult to directly measure it (Luiking, Engelen & Deutz, 2010). The inconsistencies in NO levels may be attributed to the challenges in measuring NO, such as its availability in cell (Azimzadeh et al., 2017; Hirakawa et al., 2002; Hong et al., 2013; Sakata et al., 2015; Sonveaux et al., 2003), serum (Abdel-Magied & Shedid,. 2019; Azimzadeh et al. 2015; Ohta et al., 2007) or tissue (Abdel-Magied & Shedid, 2019; Baker et al., 2009; Fuji et al., 2016; Hamada et al., 2020), its homeostasis with ROS, and its relationship to nitrosylation as accumulated damage and whether p-eNOS/eNOS is being measured.

Known modulating factors:
Modulating factor | Details | Effects on the KER | References
Drug | ZnO-NPs (Zinc oxide nanoparticles that act as antioxidants) | Treatment with ZnO-NPs after irradiation returned nitrite/nitrate levels closer to control | Abdel-Magied & Shedid, 2019
Drug | Fenofibrate (PPARα agonist) | Treatment with Fenofibrate eliminated the radiation-induced decrease in NO levels. | Azimzadeh et al., 2021
Drug | Atorvastatin | Treatment significantly increased eNOS levels | Sadhukhan et al., 2020
Drug | Gamma tocotrienol | Treatment eliminated the radiation-induced decrease in eNOS levels. | Sadhukhan et al., 2020
Drug | Geranylgeranyl transferase I inhibitor 298 | Treatment eliminated the radiation-induced decrease in eNOS levels. | Sadhukhan et al., 2020
Photobiomodulation | Treatment using low-level lasers ranging from 400 to 1000 nm. | In stressed cells, this treatment causes the dissociation of nitric oxide from cytochrome c oxidase, the fourth complex in the electron transport chain, thus increasing NO availability and reversing the inhibition of mitochondrial cellular respiration. | De Freitas & Hamblin, 2017; Hamblin, 2019

Quantitative understanding:
Examples of quantitative understanding of the relationship are provided. All data that is represented is statistically significant unless otherwise indicated.

Response-response relationship:
Dose Concordance
Reference | Experiment Description | Result
Azimzadeh et al., 2015 | In vivo. 10-week-old mice were exposed to X-ray irradiation at either 8 or 16 Gy. Cardiac levels of NO, eNOS and p-eNOS were determined. Protein levels were measured using immunoblotting, and NO was measured using an ELISA assay. | p-eNOS decreased 0.6-fold after 8 Gy and 0.2-fold after 16 Gy. NO decreased 0.3-fold after 8 Gy and 0.2-fold after 16 Gy. eNOS levels did not change.
Azimzadeh et al., 2017 | In vitro. HCAECs were irradiated with 0.5 Gy X-ray irradiation over 1 minute. Phosphorylated and total eNOS levels were determined using immunoblotting, and NO levels were determined using ELISA assay. Measurements were taken after 1, 7, and 14 days. | p-eNOS/total eNOS was 0.7-fold lower than control and NO was 0.8-fold lower than control after 14 days.
Hong et al., 2013 | In vitro. HUVECs were irradiated with 4 Gy X-rays (2.7 Gy/min) and amounts of eNOS, iNOS and nitrotyrosine (a biomarker for peroxynitrite) were determined by western blot. Measurements were taken after 1.5, 3, and 6 hours. | In 4 Gy irradiated HUVECs, iNOS was increased 6.6-fold and nitrotyrosine was increased 6.4-fold after 6 h. eNOS expression did not change.
Fuji et al., 2016 | In vivo. eNOS levels in the smooth muscle layer of 4-week-old rat pulmonary arteries were determined using immunohistochemical staining after irradiation (dose not specified). A 6.5 GeV electron beam was converted into monochromatic X-rays. Measurements were taken after 2 weeks. | eNOS levels decreased 0.6-fold compared to control.
Abdel-Magied & Shedid, 2019 | In vivo. Adult male rats were irradiated with 8 Gy 137Cs gamma irradiation (0.4092 Gy/min). Serum and heart total NOx was determined with a NOx assay kit. Measurements were taken after 14 days. | Cardiac and serum NOx increased 2 and 1.8-fold after exposure to 8 Gy, respectively.
Hamada et al., 2022 | In vivo. 8-week-old mice were irradiated with 5 Gy 260 kVp X-rays at 0.5 Gy/min delivered in 25 or 100 daily fractions over 42 or 152 days, respectively, or delivered as an acute single dose. As well, chronic 137Cs gamma rays (<1.4 mGy/h for 153 days) were delivered in another regimen. eNOS levels were determined by immunofluorescence. | At 6 months after the start of irradiation, eNOS decreased 0.3-fold, 0.4-fold, and 0.4-fold following single dose irradiation, 25 fraction regimens, and 100 fraction regimens, respectively. eNOS also decreased 0.8-fold after chronic gamma ray irradiation. At 12 months after the start of irradiation, eNOS decreased 0.7-fold, 0.8-fold and 0.8-fold following acute, 25 fraction and 100 fraction regimens, respectively.
Hamada et al., 2020 | In vivo. 8-week-old male mice were irradiated by 5 Gy 137Cs gamma rays (0.5 Gy/min). Immunofluorescence was used to determine eNOS levels. Measurements were taken after 1, 3, and 6 months. | 6 months post-irradiation of 5 Gy, eNOS decreased by 0.3- fold.
Baker et al., 2009 | In vivo. Male rats were irradiated with 10 Gy X-rays (1.95 Gy/min). Western blotting was used to determine eNOS and iNOS. NOx content was determined using ozone chemiluminescence. Measurements were taken after 120 days. | Rats exposed to 10 Gy of TBI experienced a 27% decrease in eNOS, a 29% decrease in iNOS protein, and a 20% decrease in NOx (index of NO activity).
Sonveaux et al., 2003 | In vitro. Levels of eNOS and p-eNOS after X-ray irradiation of BAECs and HUVECs were measured with immunoblotting at various doses (0.86 Gy/min). eNOS mRNA was also measured with RT-qPCR before and after 2 Gy-irradiated human tumour cells. | Compared to controls, 24 h after irradiation, eNOS increased 1.3-fold after 2 Gy (not significant), 2.1-fold after 4 Gy (not significant), 3-fold after 6 and 8 Gy, 4.3-fold after 10 Gy and 3.4-fold after 20 Gy. Compared to controls, 24 h after irradiation, p-eNOS increased 1.2-fold after 2 Gy and 1.7-fold after 6 Gy. eNOS increased in human tumor cells in every patient after 2 Gy irradiation.
Hirakawa et al., 2002 | In vitro. BAECs were irradiated with X-rays at various doses. eNOS and iNOS were measured with semiquantitative RT-PCR and western blot. NO was measured through DAF-2, a NO-sensitive fluorescent dye after treatment with L-arginine. | eNOS expression did not significantly change from 1-60 Gy. iNOS expression did not occur in non-irradiated samples, but increased to 6% of GAPDH expression after 1 Gy, 26% after 2 Gy and remained around 40% of GAPDH expression from 10-60 Gy. NO increased a maximum of 5.2-fold 12h after 2 Gy irradiation.
Sakata et al., 2015 | In vitro. HUVECs were irradiated with various doses of X-rays. eNOS, p-eNOS (Ser1177 & Thr495), iNOS, citrulline (produced by NOS with NO) and NOx levels were measured with western blots for proteins and various assay kits for molecules. | For maximum changes after 10 Gy, eNOS expression did not significantly change, p-eNOS (Ser1177) increased 1.8-fold, p-eNOS (Thr495) decreased 0.3-fold, iNOS showed a non-significant 1.4-fold increase and citrulline increased 1.3-fold. NOx increased consistently from 1-20 Gy and showed a maximum 10-fold increase after 10 Gy.
Ohta et al., 2007 | In vivo. Levels of nitrate in mouse serum were measured by Griess assay after a whole-body X-ray irradiation of 6-week-old mice using various doses from 19.6 to 31.5 Gy. | Serum nitrate concentrations increased about 2-fold from 0-31.5 Gy.
Hamada et al., 2021 | In vivo. Either acute or chronic doses of X-rays and 137Cs gamma rays were given to 8-week-old B6J mice, to a total 5 Gy dose. X-rays were given as a single acute dose, 25 fractions of 0.2 Gy/fraction spread over 42 days or 100 fractions of 0.05 Gy/fraction spread over 153 days all given at 0.5 Gy/min. Gamma rays were given as a single acute dose at 0.5 Gy/min or chronically at <1.4 mGy/h for 153 days. eNOS was measured through immunofluorescence. | All regimens of X-rays and acute gamma rays led to a 0.3- to 0.4-fold decrease in eNOS levels. Chronic gamma rays led to a 0.8-fold (nonsignificant) decrease in eNOS levels.
Azimzadeh et al., 2021 | In vivo. 8-week-old male C57BL/6J were irradiated with an acute dose of 16 Gy X-rays. eNOS activity and NO were measured using fluorometric and Griess assays, respectively. | 16 Gy resulted in a decrease in eNOS activity to 73% in heart tissue. NO levels decreased to 63% in serum.
Sadhukhan et al., 2020 | In vitro. HUVECs were irradiated with various regimens and doses of 137Cs gamma radiation. eNOS levels were determined by western blot. Fractionated doses were separated by 24 h. | At 5 doses of 2 Gy, eNOS decreased 0.2-fold. At 5 doses of 2.5 Gy, eNOS decreased 0.3-fold. At a single dose of 10 Gy, eNOS decreased 0.8-fold. At a single dose of 12 Gy, eNOS decreased 0.7-fold.
Dias et al., 2018 | In vitro. HAoECs were irradiated with various regimens of 60Co gamma radiation. Acute radiation was given at 1 Gy/min, while chronic radiation was given at 6 mGy/h eNOS mRNA level was determined using qPCR. Each dose was measured at different times after irradiation. | An acute dose of 0.05 Gy led to a 0.6-fold decrease in eNOS while the chronic dose led to a 1.6-fold increase. At 0.5 Gy, the acute dose did not significantly change eNOS, while the chronic dose increased it 1.6-fold. Acute 1 Gy caused eNOS to decrease 0.5-fold without significant changes chronically. Acute 2 Gy caused a 0.3-fold decrease in eNOS without significant changes chronically.

Time scale:
Time Concordance
Reference | Experiment Description | Result
Azimzadeh et al., 2017 | In vitro. HCAECs were irradiated with 0.5 Gy X-ray irradiation over 1 minute. Phosphorylated and total eNOS levels were determined using immunoblotting, and NO levels were determined using ELISA assay. Measurements were taken after 1, 7 or 14 days. | 1 day after 0.5 Gy irradiation, p-eNOS/total eNOS was 0.8-fold lower than control and NO did not change. After 7 days, p-eNOS/total eNOS was 0.6-fold lower than control and NO was 0.8-fold lower than control. After 14 days, p-eNOS/total eNOS was 0.7-fold lower than control and NO was 0.8-fold lower than control.
Hong et al., 2013 | In vitro. HUVECs were irradiated with 4 Gy X-rays (2.7 Gy/min) and amounts of iNOS and nitrotyrosine (a biomarker for peroxynitrite) were determined by western blot at various times over 6 hours. | 1.5 h after 4 Gy irradiation, iNOS 1.9-fold higher than control and nitrotyrosine did not change. After 3 h, iNOS was 2.8-fold higher than control and nitrotyrosine did not change. After 6 h, iNOS was 6.6-fold higher than control and nitrotyrosine was 6.3-fold higher than control.
Hamada et al., 2020 | In vivo. 8-week-old male mice were irradiated by 5 Gy 137Cs gamma rays (0.5 Gy/min). Immunofluorescence was used to determine eNOS levels. Measurements were taken after 1, 3 and 6 months. | eNOS levels decreased 0.5-fold at 1-month post-irradiation, 0.4-fold at 3 months post-irradiation and a maximal fold decrease of 0.3-fold 6 months post-irradiation.
Sonveaux et al., 2003 | In vitro. Level of eNOS after X-ray irradiation of BAECs and HUVECs was measured with immunoblotting at various times. | At 6 Gy, eNOS did not significantly change 1-6 h post-irradiation, but increased 1.8-fold after 12 h, 2-fold after 24 h and 1.5-fold after 48 h.
Hirakawa et al., 2002 | In vitro. BAECs were irradiated with 2 Gy X-rays at various times. eNOS and iNOS were measured with semiquantitative RT-PCR and western blotting. NO was measured through DAF-2, a NO-sensitive fluorescent dye after treatment with L-arginine. | eNOS expression did not significantly change from 0-120 h post-irradiation. iNOS expression did not occur in non-irradiated samples but increased to a maximum 26% of GAPDH expression 6 h post-irradiation, and slowly decreased to 16% after 120 h. Similarly, NO increased a maximum of 5.2-fold after 12 h, while NO levels slowly returned after 120 h.
Sakata et al., 2015 | In vitro. HUVECs were irradiated with 10 Gy X-rays at various times. eNOS, p-eNOS (Ser1177 & Thr495), iNOS, citrulline (produced by NOS with NO) and NOx levels were measured with western blots for proteins and various assay kits for molecules. | eNOS expression did not significantly change over 72 h, p-eNOS (Ser1177) increased 1.8-fold over 72 h, p-eNOS (Thr495) decreased 0.3-fold after 6 h and returned to initial levels after 72 h, iNOS did not change other than a nonsignificant 1.4-fold increased after 24 h. Citrulline increased 1.3-fold after 6 h and remained the same for 72 h. NOx increased 3.7-fold after 6 h and 5-fold after 72 h.
Ohta et al., 2007 | In vivo. Levels of nitrate in mouse serum were measured by Griess assay at various times after a whole-body 26 Gy X-ray irradiation of 6-week-old mice. | Serum nitrate concentration showed a maximum increase of 2.1-fold after 3 h, followed by a return to pre-irradiation levels at 12 h and 24 h post-irradiation.
Sadhukhan et al., 2020 | In vitro. HUVECs were irradiated with various regimens and doses of 137Cs gamma radiation. eNOS levels were determined by western blot 4 and 24 h after irradiation. Fractionated doses were separated by 24 h. | After the 10 Gy doses, eNOS was lowest at 4 h, but after 12 Gy it was the same at both 4 and 24 h.
Dias et al., 2018 | In vitro. HAoECs were irradiated with various regimens of 60Co gamma radiation. Acute radiation was given at 1 Gy/min, while chronic radiation was given at 6 mGy/h. eNOS mRNA level was determined using qPCR up to 16 days after irradiation. Each timepoint used a different dose | An acute dose of 0.05 Gy led to a 0.6-fold decrease in eNOS while the chronic dose led to a 1.6-fold increase 1 day post-irradiation. At 0.5 Gy, the acute dose did not significantly change eNOS, while the chronic dose increased it 1.6-fold 4 days post-irradiation. Acute 1 Gy caused eNOS to decrease 0.5-fold without significant changes chronically 8 days post-irradiation. Acute 2 Gy caused a 0.3-fold decrease in eNOS without significant changes chronically 16 days post-irradiation.

Feedback loops:
Not Identified

Taxonomic applicability:
The evidence for the taxonomic applicability to humans is low as evidence comes from in vitro human cell-derived models. The relationship has been shown in vivo in mice and rats, with considerable evidence in mice. The relationship has been shown in vivo in males and is likely in females. Most in vivo studies indicate adult or adolescent animal models used. In addition, the relationship is also likely in preadolescent animals.

References:
Abdel-Magied, N. and S. M. Shedid (2019), “Impact of zinc oxide nanoparticles on thioredoxin-interacting protein and asymmetric dimethylarginine as biochemical indicators of cardiovascular disorders in gamma-irradiated rats”, Environmental Toxicology, Vol. 35, John Wiley & Sons, Ltd., Hoboken, https://doi.org/10.1002/tox.22879.
Azimzadeh, O. et al. (2021), “Activation of PPARα by feno fibrate attenuates the effect of local heart high dose irradiation on the mouse cardiac proteome”, Biomedicines, Vol. 9/12, Multidisciplinary Digital Publishing Institute, Basel, https://doi.org/10.3390/biomedicines9121845.
Azimzadeh, O. et al. (2017), “Proteome analysis of irradiated endothelial cells reveals persistent alteration in protein degradation and the RhoGDI and NO signalling pathways”, International Journal of Radiation Biology, Vol. 93/9, Informa, London, https://doi.org/10.1080/09553002.2017.1339332.
Azimzadeh, O. et al. (2015), “Integrative proteomics and targeted transcriptomics analyses in cardiac endothelial cells unravel mechanisms of long-term radiation-induced vascular dysfunction”, Journal of Proteome Research, Vol. 14/2, American Chemical Society, Washington, https://doi.org/10.1021/pr501141b.
Azzam, E. I., J. P. Jay-Gerin and D. Pain (2012), “Ionizing radiation-induced metabolic oxidative stress and prolonged cell injury”, Cancer Letters, Vol. 327, Elsevier, Amsterdam, https://doi.org/10.1016/j.canlet.2011.12.012.
Baker, J. E. et al. (2009), “10 Gy total body irradiation increases risk of coronary sclerosis, degeneration of heart structure and function in a rat model”, International Journal of Radiation Biology, Vol. 85/12, Informa, London, https://doi.org/10.3109/09553000903264473.
de Freitas, L. F. and Hamblin, M. R. (2016), “Proposed Mechanisms of Photobiomodulation or Low-Level Light Therapy”, IEEE journal of selected topics in quantum electronics : a publication of the IEEE Lasers and Electro-optics Society, Vol. 22/3, IEEE Xplore, https://doi.org/10.1109/JSTQE.2016.2561201
Dias, J. et al. (2018), “Gamma Low- Dose-Rate Ionizing Radiation Stimulates Adaptive Functional and Molecular Response in Human Aortic Endothelial Cells in a Threshold-, Dose-, and Dose Rate–Dependent Manner”, Dose-Response, Vol. 16/1, SAGE Publications, Thousand Oaks, https://doi.org/10.1177/1559325818755238.
Dong, S. et al. (2020), “Oxidative stress: A critical hint in ionizing radiation induced pyroptosis”, Radiation Medicine and Protection, Vol. 1/4, National Institute of Radiological Protection, https://doi.org/10.1016/j.radmp.2020.10.001.
Forrester, S. J. et al. (2018), “Reactive Oxygen Species in Metabolic and Inflammatory Signaling”, Circulation Research, Vol. 122/6, Lippincot Williams & Wilkins, Philadelphia, https://doi.org/10.1161/CIRCRESAHA.117.311401.
Fuji, S. et al. (2016), “Association between endothelial function and micro-vascular remodeling measured by synchrotron radiation pulmonary micro-angiography in pulmonary arterial hypertension”, General Thoracic and Cardiovascular Surgery, Vol. 64, Springer, New York, https://doi.org/10.1007/s11748-016-0684-6.
Hamada, N. et al. (2022), “Temporal Changes in Sparing and Enhancing Dose Protraction Effects of Ionizing Irradiation for Aortic Damage in Wild-Type Mice”, Cancers, Vol. 14/14, MDPI, Basel, https://doi.org/10.3390/cancers14143319
Hamada, N. et al. (2021), “Vascular damage in the aorta of wild-type mice exposed to ionizing radiation: Sparing and enhancing effects of dose protraction”, Cancers, Vol.13/21, Multidisciplinary Digital Publishing Institute, Basel, https://doi.org/10.3390/cancers13215344.
Hamada, N. et al. (2020), “Ionizing Irradiation Induces Vascular Damage in the Aorta of Wild-Type Mice”, Cancers, Vol. 12/10, Multidisciplinary Digital Publishing Institute, Basel, https://doi.org/10.3390/CANCERS12103030.
Hamblin, M. R. (2018), “Mechanisms and Mitochondrial Redox Signaling in Photobiomodulation”, Photochemistry and Photobiology, Vol. 94/2, John Wiley & Sons, Ltd., Hoboken, https://doi.org/10.1111/php.12864.
Hemmings, B. A. and D. F. Restuccia (2012). “PI3K-PKB/Akt Pathway”, Cold Spring Harbor Perspectives in Biology, Vol. 4/9, Cold Spring Harbor Laboratory Press, Cold Spring Harbor, https://doi.org/10.1101/CSHPERSPECT.A011189.
Hirakawa, M. et al. (2002), “Tumor Cell Apoptosis by Irradiation-induced Nitric Oxide Production in Vascular Endothelium”, Cancer Research, Vol. 62/5, American Association for Cancer Research, Philadelphia, pp. 1450–1457.
Hong, C. W. et al. (2013), “Involvement of inducible nitric oxide synthase in radiation-induced vascular endothelial damage”, Journal of Radiation Research, Vol. 54/6, Oxford University Press, Oxford, https://doi.org/10.1093/JRR/RRT066.
Ježek, P. and L. Hlavatá (2005), “Mitochondria in homeostasis of reactive oxygen species in cell, tissues, and organism”, The International Journal of Biochemistry & Cell Biology, Vol. 37/12, Elsevier, Amsterdam, https://doi.org/10.1016/j.biocel.2005.05.013.
Luiking, Y. C., M. P. Engelen and N. E. Deutz (2010), “Regulation of nitric oxide production in health and disease”, Current Opinion in Clinical Nutrition and Metabolic Care, Vol. 13/1, Lippincott Williams and Wilkins Ltd, Philadelphia, .
Millatt, L. J., E. M. Abdel-Rahman and H. M. Siragy (1999), “Angiotensin II and nitric oxide: a question of balance”, Regulatory Peptides, Vol. 81/1-3, Elsevier, Amsterdam, https://doi.org/10.1016/S0167-0115(99)00027-0.
Mitchell, A. et al. (2019), “Cardiovascular effects of space radiation: implications for future human deep space exploration”, European Journal of Preventive Cardiology Vol. 26/16, SAGE Publishing, Thousand Oaks, https://doi.org/10.1177/2047487319831497.
Nagane, M. et al. (2021), “DNA damage response in vascular endothelial senescence: Implication for radiation-induced cardiovascular diseases”, Journal of Radiation Research, Vol. 62/4, Oxford University Press, Oxford, https://doi.org/10.1093/JRR/RRAB032.
Nathan, C. and Q. W. Xie (1994), “Regulation of biosynthesis of nitric oxide”, Journal of Biological Chemistry, Vol. 269/19, American Society for Biochemistry and Molecular Biology, Rockville, https://doi.org/10.1016/S0021-9258(17)36703-0.
Nguyen Dinh Cat, A. et al. (2013), “Angiotensin II, NADPH Oxidase, and Redox Signaling in the Vasculature”, Antioxidants & Redox Signaling, Vol. 19/10, Mary Ann Liebert, Inc., Larchmont, https://doi.org/10.1089/ARS.2012.4641.
Ohta, S. et al. (2007), “The Role of Nitric Oxide in Radiation Damage”, Biological and Pharmaceutical Bulletin, Vol. 30/6, Pharmaceutical Society of Japan, Tokyo, https://doi.org/10.1248/bpb.30.1102.
Powers, S. K. and M. J. Jackson (2008), “Exercise-Induced Oxidative Stress: Cellular Mechanisms and Impact on Muscle Force Production”, Physiological Reviews, Vol. 88/4, The American Physiological Society, Rockville, https://doi.org/10.1152/physrev.00031.2007.
Sadhukhan, R. et al. (2020), “Fractionated radiation suppresses Kruppel-like factor 2 pathway to a greater extent than by single exposure to the same total dose”, Scientific Reports, Vol. 10/1, Nature Portfolio, London, https://doi.org/10.1038/s41598-020-64672-3.
Sakata, K. et al. (2015), “Roles of ROS and PKC-βII in ionizing radiation-induced eNOS activation in human vascular endothelial cells”, Vascular Pharmacology, Vol. 70, Elsevier, Amsterdam, https://doi.org/10.1016/j.vph.2015.03.016.
Schmidt-Ullrich, R. K. et al. (2000), “Signal Transduction and Cellular Radiation Responses”, Radiation Research, Vol. 153, Radiation Research Society, Bozeman, https://doi.org/10.1667/0033-7587(2000)153[0245:STACRR]2.0.CO;2.
Soloviev, A. I. and I.V. Kizub (2019), “Mechanisms of vascular dysfunction evoked by ionizing radiation and possible targets for its pharmacological correction”, Biochemical pharmacology, Vol. 159, Elsevier, Amsterdam, https://doi.org/10.1016/j.bcp.2018.11.019.
Sonveaux, P. et al. (2003), “Irradiation-induced Angiogenesis through the Up-Regulation of the Nitric Oxide Pathway: Implications for Tumor Radiotherapy”, Cancer Research, Vol. 63/5, American Association for Cancer Research, Philadelphia, pp. 1012–1019.
Vargas-Mendoza, N. et al. (2021), “Oxidative Stress, Mitochondrial Function and Adaptation to Exercise: New Perspectives in Nutrition”, Life, Vol. 11/11, Multidisciplinary Digital Publishing Institute, Basel, https://doi.org/10.3390/life11111269.
Wang, Y., M. Boerma and D. Zhou (2016), “Ionizing Radiation-Induced Endothelial Cell Senescence and Cardiovascular Diseases”, Radiation research, Vol. 186/2, Radiation Research Society, Bozeman, https://doi.org/10.1667/RR14445.1. 
Yao, L. et al. (2010), “The role of RhoA/Rho kinase pathway in endothelial dysfunction”, Journal of Cardiovascular Disease Research, Vol. 1/4, Elsevier, Amsterdam, https://doi.org/10.4103/0975-3583.74258.